Left side:
- testosterone 17-O-(beta-D-glucuronate) [testosterone 17-O-(β-D-glucuronide)(1−)] (inside): CHEBI:136639; formula C25H35O8, charge -1; SMILES C[C@]12CC[C@H]3[C@@H](CCC4=CC(=O)CC[C@@]43C)[C@@H]1CC[C@@H]2O[C@@H]1O[C@H](C(=O)[O-])[C@@H](O)[C@H](O)[C@H]1O
- ATP [ATP(4−)]: CHEBI:30616; formula C10H12N5O13P3, charge -4; SMILES Nc1ncnc2c1ncn2[C@@H]1O[C@H](COP(=O)([O-])OP(=O)([O-])OP(=O)([O-])[O-])[C@@H](O)[C@H]1O
- H2O [water]: CHEBI:15377; formula H2O, charge 0; SMILES O
Right side:
- testosterone 17-O-(beta-D-glucuronate) [testosterone 17-O-(β-D-glucuronide)(1−)] (outside): CHEBI:136639; formula C25H35O8, charge -1; SMILES C[C@]12CC[C@H]3[C@@H](CCC4=CC(=O)CC[C@@]43C)[C@@H]1CC[C@@H]2O[C@@H]1O[C@H](C(=O)[O-])[C@@H](O)[C@H](O)[C@H]1O
- ADP [ADP(3−)]: CHEBI:456216; formula C10H12N5O10P2, charge -3; SMILES Nc1ncnc2c1ncn2[C@@H]1O[C@H](COP(=O)([O-])OP(=O)([O-])[O-])[C@@H](O)[C@H]1O
- phosphate [hydrogenphosphate]: CHEBI:43474; formula HO4P, charge -2; SMILES O=P([O-])([O-])O
- H(+) [hydron]: CHEBI:15378; formula H, charge 1; SMILES [H+]
Reaction SMILES (left to right): [H][C@@]12CCC3=CC(=O)CC[C@]3(C)[C@@]1([H])CC[C@]1(C)[C@@H](O[C@@H]3O[C@H](C(=O)[O-])[C@@H](O)[C@H](O)[C@H]3O)CC[C@@]21[H].NC1=NC=NC2=C1N=CN2[C@@H]1O[C@H](COP(=O)([O-])OP(=O)([O-])OP(=O)([O-])[O-])[C@@H](O)[C@H]1O.[H]O[H]>>[H][C@@]12CCC3=CC(=O)CC[C@]3(C)[C@@]1([H])CC[C@]1(C)[C@@H](O[C@@H]3O[C@H](C(=O)[O-])[C@@H](O)[C@H](O)[C@H]3O)CC[C@@]21[H].NC1=NC=NC2=C1N=CN2[C@@H]1O[C@H](COP(=O)([O-])OP(=O)([O-])[O-])[C@@H](O)[C@H]1O.O=P([O-])([O-])O.[H+]
Status: approved, transport across a membrane, chemically balanced.

Enzymes curated in Swiss-Prot (7 proteins, 4 organisms):
- Homo sapiens (Human): ABCC3, ATP-binding cassette sub-family C member 3 (O15438; physiological direction left-to-right; experimental; PMID:30959153, PMID:31704245); ABCC2, ATP-binding cassette sub-family C member 2 (Q92887; physiological direction left-to-right; experimental; PMID:30959153, PMID:31704245)
- Mus musculus (Mouse): Abcc3, ATP-binding cassette sub-family C member 3 (B2RX12; physiological direction left-to-right; by similarity); Abcc2, ATP-binding cassette sub-family C member 2 (Q8VI47; physiological direction left-to-right; by similarity)
- Oryctolagus cuniculus (Rabbit): ABCC2, ATP-binding cassette sub-family C member 2 (Q28689; physiological direction left-to-right; by similarity)
- Rattus norvegicus (Rat): Abcc3, ATP-binding cassette sub-family C member 3 (O88563; physiological direction left-to-right; by similarity); Abcc2, ATP-binding cassette sub-family C member 2 (Q63120; physiological direction left-to-right; by similarity)

Literature: PMID:31704245, PMID:30959153

These participants make up RHEA:86847: testosterone 17-O-(beta-D-glucuronate)(in) + ATP + H2O = testosterone 17-O-(beta-D-glucuronate)(out) + ADP + phosphate + H(+)
Specific form of: a beta-D-glucuronoside(in) + ATP + H2O = a beta-D-glucuronoside(out) + ADP + phosphate + H(+) (RHEA:86935)
